A KEGG ortholog group

Pathways
* ATP-dependent chromatin remodeling (map03082)

Functional classification
* KEGG Orthology (KO) > Brite Hierarchies > Protein families: genetic information processing > Chromosome and associated proteins
* Chromosome and associated proteins > Eukaryotic type > Chromatin remodeling factors > INO80 complex (yeast)

This ortholog is Ino eighty subunit 3.
KEGG ortholog K11677
Symbol: IES3

Genes in model organisms
* Saccharomyces cerevisiae (budding yeast): IES3

References
* Shen X et al. Involvement of actin-related proteins in ATP-dependent chromatin remodeling. Mol Cell 12:147-55 (2003) doi:10.1016/S1097-2765(03)00264-8
